Text mining of the figure suggests these Homo sapiens genes: MAPK12, DYNLL1, MAPK13, MAPK11, MAPK10, MAPK8, NLRP1, MAPK3, MAPK14, MAPK1, MAPK9, MAP1LC3A

Caption: A brief diagram of the effects of escin on osteosarcoma cells
Paper: Escin induces caspase-dependent apoptosis and autophagy through the ROS/p38 MAPK signalling pathway in human osteosarcoma cells in vitro and in vivo. Jian Zhu, et al. Cell Death Dis. 2017 Oct;8(10):e3113. PMC5682655, Figure 7
Pathway figure: Brief diagram of the effects of escin on osteosarcoma cells
